BDP1 (B double prime 1, subunit of RNA polymerase III transcription initiation factor IIIB)
Signalling relations curated in SPIKE. Organism: Homo sapiens.

Member of: TFIIIB-Type 3 Promoter Selective Complex (complex); TFIIIB-Type 1 and 2 Promoter Selective Complex (complex)
Upstream: ATM regulates (effect not stated) BDP1 by phosphorylation [Matsuoka 2007, PMID 17525332]